Coro2a: innate immunity interactions
Curated in InnateDB. Organism: Mus musculus.

- Complex of 3 interactors (physical association). pull down, PMID 21331046
- Coro2a interacts with Ccl2 (transcriptional regulation). chromatin immunoprecipitation assay, macrophage, bone marrow, PMID 21331046
- Coro2a interacts with Nos2 (transcriptional regulation; Nos2 dna). chromatin immunoprecipitation assay, macrophage, bone marrow, PMID 21331046
- NR1H2 interacts with Coro2a (physical association). two hybrid, macrophage, ascites, PMID 21331046; anti bait coimmunoprecipitation, PMID 21331046
- NR1H2 physically interacts with Coro2a (physical interaction). pull down, PMID 21331046